Pivotal Player: Components of NFKB Pathway as Promising Biomarkers in Colorectal Cancer
The Pivotal Player: Components of NF-κB Pathway as Promising Biomarkers in Colorectal Cancer. Matthew Martin, et al. Int J Mol Sci. 2021 Jul;22(14):7429. PMC8303169, F2

NF-κB signaling pathways. (A) Canonical NF-κB receptors TNFR, IL-1R and TLR are activated by their respective ligands, resulting in IKKβ activation. CRC biomarkers such as IL-6, IL-1 and TNFα can enhance this activity. Activated IKKβ phosphorylates IκBα, which causes its subsequent ubiquitination, separation from the p65/p50 complex and proteasomal degradation. p65/p50 heterodimers then translocate to the nucleus and can bind to their respective DNA elements and promote gene transcription. (B) In the noncanonical NF-kB signaling pathway, activation of noncanonical NF-κB receptors, including RANK and CD40, activates NIK, resulting in IKKα phosphorylation. Activated IKKα then phosphorylates p100, causing its polyubiquitination and processing to p52 via proteasomal degradation. The p52/RelB heterodimer then translocates to the nucleus to bind to its respective DNA elements.

Possible Homo sapiens genes, matched automatically to the figure's text: TNF, RELA, RELB
Possible Mus musculus genes, matched automatically to the figure's text: Tnf, Rela, Relb
